Relations of Homo sapiens RBBP5 in Comparative Toxicogenomics Database, through Pathway Commons
Gene-to-gene relations here were derived automatically, often by joining two papers through a shared chemical. They need not mean that one gene acts on the other.

RBBP5 has its expression controlled by FGF2 [PMID 37664457].
RBBP5 is affected by CGP 52608 [PMID 28238834]; FR900359 [PMID 37730182]; N-methyl-4-phenylpyridinium; N-methyl-N'-nitro-N-nitrosoguanidine [PMID 12634122]; Resveratrol [PMID 23557933]; U0126 [PMID 12710931]; aflatoxin B1 [PMID 27153756]; amphotericin B [PMID 28534445]; benzo[a]pyrene [PMID 20064835, 27901495]; bisphenol A [PMID 33376534]; caffeine [PMID 35688186]; copper(II) sulfate [PMID 19549813, 19789285]; coumarin [PMID 35688186]; daunorubicin [PMID 12656675]; deoxynivalenol [PMID 19438726]; doxorubicin [PMID 29803840]; ethanol [PMID 35149083]; irinotecan [PMID 15956246]; ivermectin [PMID 32959892]; paracetamol [PMID 22230336]; sunitinib [PMID 31533062]; testosterone enanthate [PMID 17440010]; trichostatin A [PMID 28542535]; urethane [PMID 28818685]; valproic acid [PMID 29154799].
RBBP5 is in a complex with RORA.